Organism: Finegoldia magna (strain ATCC 29328 / DSM 20472 / WAL 2508) (Peptostreptococcus magnus)

Member: Phosphate acyltransferase, gene plsX (FMG_0850), UniProt B0S1M8, EC 2.3.1.274
  a fatty acyl-[ACP] + phosphate = an acyl phosphate + holo-[ACP] [RHEA:42292]
  Location: Cytoplasm
  Function: Catalyzes the reversible formation of acyl-phosphate (acyl-PO(4)) from acyl-[acyl-carrier-protein] (acyl-ACP). This enzyme utilizes acyl-ACP as fatty acyl donor, but not acyl-CoA.
  Evidence for the pathway: by sequence model
Member: Glycerol-3-phosphate acyltransferase, gene plsY (FMG_0853), UniProt B0S1N1, EC 2.3.1.275
  an acyl phosphate + sn-glycerol 3-phosphate = a 1-acyl-sn-glycero-3-phosphate + phosphate [RHEA:34075]
  Location: Cell membrane; Multi-pass membrane protein
  Evidence for the pathway: by sequence model

Pathway: phospholipid metabolism (lipid metabolism) in Finegoldia magna (strain ATCC 29328 / DSM 20472 / WAL 2508) (Peptostreptococcus magnus).
